MNXR105557: Amino Acid-Polyamine-Organocation (APC)

Reaction: L-valine [side 1] + L-methionine [side 2] = L-valine [side 2] + L-methionine [side 1]
Mass and charge balanced. Transport between compartments.
EC numbers: 2.A.3.8.1

The same reaction in each source database:
- BiGG r1604 (Amino Acid-Polyamine-Organocation (APC)): L-Methionine [cytosol] + L-Valine [extracellular] = L-Valine [cytosol] + L-Methionine [extracellular]
- VMH r1604: L-methionine [extracellular] + L-valine [cytosol] => L-methionine [cytosol] + L-valine [extracellular]
